Pathway figure: Metabolic Control of Redox and Redox Control of Metabolism in Plants
Paper: Metabolic Control of Redox and Redox Control of Metabolism in Plants. Peter Geigenberger, et al. Antioxid Redox Signal. 2014 Sep 20;21(9):1389-1421. PMC4158967, F7

Caption: Model of the influence of mitochondrially derived malate on tomato fruit starch, soluble sugar content, post-harvest shelf life, and bacterial infection. Data are presented on the basis of analysis of transgenics lines described in (). Mitochondrial malate dehydrogenase (MDH) lines [(A); increased malate]; fumarase lines [(B); decreased malate]. The same ripening and postharvest sequence is presented for both transgenic sets. (i) Alterations in mitochondrial redox status are transmitted, either within the same cell type or from adjacent tissues, to the plastid via the malate valve as described by (). (ii) Altered plastidial redox status results in a decreased (MDH lines) or enhanced (fumarase lines) redox-activation state of AGPase and concomitant starch synthesis (as well as similar changes in the activation state of the plastidial MDH); whether this is mediated by the Trx or the NTRC pathway () is currently unknown. (iii) This leads to redox-mediated alterations in pigment biosynthesis during ripening. (iv) Starch is rapidly broken down, leading to a decreased soluble solid content in red-ripe fruit in the MDH lines and an increased soluble solid content in the fumarase lines. (v) Potentially as a result of differences in cellular osmolarity, the transgenic sets oppositely display an increased water loss and wrinkling (MDH lines) or a decreased water loss and wrinkling (fumarase lines) that appears to be cell wall independent. (vi) These changes in water loss and wrinkling correlate positively to the rate of opportunistic pathogen infection in the transgenic sets, while the MDH lines are increasingly susceptible to Botrytis cincerea infection. To see this illustration in color, the reader is referred to the web version of this article at www.liebertpub.com/ars
